Escherichia coli str. B substr. BL21(DE3) (BioModels MODEL2408040002): genome-scale metabolic model of Escherichia coli

The model has 2701 reactions, 1877 metabolites and 1487 genes. Metabolites by compartment: cytosol 1062, periplasm 469, extracellular space 346.
The model assigns no subsystems; reactions are grouped by the KEGG pathway of their KEGG reaction, so a group may be only a fragment of its pathway.

Subsystems (reactions, genes):
- Reactions with no subsystem: 865, 504
- Transport reactions: 831, 495
- Exchange and demand reactions: 347, 0
- Purine metabolism: 87, 67
- Pyrimidine metabolism: 62, 52
- Arginine and proline metabolism: 33, 38
- Glycine, serine and threonine metabolism: 28, 35
- Pyruvate metabolism: 25, 46
- Fatty acid degradation: 24, 6
- Glyoxylate and dicarboxylate metabolism: 24, 31
- Alanine, aspartate and glutamate metabolism: 24, 32
- Amino sugar and nucleotide sugar metabolism: 22, 22
- Porphyrin and chlorophyll metabolism: 21, 21
- Carbon fixation pathways in prokaryotes: 21, 31
- Phenylalanine, tyrosine and tryptophan biosynthesis: 20, 21
- Cysteine and methionine metabolism: 20, 28
- Methane metabolism: 19, 26
- Pentose and glucuronate interconversions: 19, 21
- Fructose and mannose metabolism: 18, 19
- Fatty acid biosynthesis: 18, 12
- Fatty acid elongation: 17, 5
- Valine, leucine and isoleucine biosynthesis: 14, 17
- Phenylalanine metabolism: 14, 17
- Propanoate metabolism: 14, 27
- Nicotinate and nicotinamide metabolism: 14, 13
- Glutathione metabolism: 13, 15
- Riboflavin metabolism: 13, 13
- Carbon fixation in photosynthetic organisms: 13, 15
- One carbon pool by folate: 13, 12
- Folate biosynthesis: 13, 15
- Butanoate metabolism: 12, 26
- Pentose phosphate pathway: 12, 15
- Lipopolysaccharide biosynthesis: 12, 12
- Vitamin B6 metabolism: 11, 12
- Pantothenate and CoA biosynthesis: 11, 12
- Terpenoid backbone biosynthesis: 10, 11
- Glycolysis / Gluconeogenesis: 10, 17
- Ascorbate and aldarate metabolism: 10, 15
- Sulfur metabolism: 10, 16
- Ubiquinone and other terpenoid-quinone biosynthesis: 9, 12
- Biotin metabolism: 9, 7
- Thiamine metabolism: 8, 8
- Starch and sucrose metabolism: 8, 8
- Galactose metabolism: 8, 11
- Lysine biosynthesis: 8, 13
- Histidine metabolism: 8, 7
- Nitrogen metabolism: 7, 10
- Citrate cycle (TCA cycle): 7, 10
- D-Glutamine and D-glutamate metabolism: 6, 9
- Glycerophospholipid metabolism: 6, 5
- Benzoate degradation: 5, 9
- Glycerolipid metabolism: 5, 7
- Lysine degradation: 5, 8
- Peptidoglycan biosynthesis: 5, 6
- Tyrosine metabolism: 5, 6
- Streptomycin biosynthesis: 5, 9
- Valine, leucine and isoleucine degradation: 4, 5
- Tryptophan metabolism: 4, 6
- Biosynthesis of siderophore group nonribosomal peptides: 4, 4
- Cyanoamino acid metabolism: 4, 6
- beta-Alanine metabolism: 4, 5
- Glucosinolate biosynthesis: 3, 2
- Dioxin degradation: 3, 4
- Xylene degradation: 3, 4
- Taurine and hypotaurine metabolism: 3, 6
- Polyketide sugar unit biosynthesis: 3, 5
- Butirosin and neomycin biosynthesis: 3, 5
- Biosynthesis of unsaturated fatty acids: 3, 3
- D-Alanine metabolism: 2, 4
- Tropane, piperidine and pyridine alkaloid biosynthesis: 2, 5
- Novobiocin biosynthesis: 2, 4
- Inositol phosphate metabolism: 2, 2
- Isoquinoline alkaloid biosynthesis: 2, 4
- Selenocompound metabolism: 2, 1
- Aminoacyl-tRNA biosynthesis: 1, 1
- C5-Branched dibasic acid metabolism: 1, 6
- Tetracycline biosynthesis: 1, 4
- Aflatoxin biosynthesis: 1, 4
- Aminobenzoate degradation: 1, 2
- Biosynthesis of vancomycin group antibiotics: 1, 2
- Benzoxazinoid biosynthesis: 1, 2
- Synthesis and degradation of ketone bodies: 1, 3
- Biosynthesis of type II polyketide products: 1, 2
- Lipoic acid metabolism: 1, 1
- Styrene degradation: 1, 1

Biomass reaction BIOMASS_Ec_iHK1487_core: 0.000223333 10-Formyltetrahydrofolate [cytosol] + 2.6e-05 [2Fe-2S] iron-sulfur cluster [cytosol] + 0.000223333 2-Octaprenyl-6-hydroxyphenol [cytosol] + 0.000260257 [4Fe-4S] iron-sulfur cluster [cytosol] + 0.513689 L-Alanine [cytosol] + 0.000223333 S-Adenosyl-L-methionine [cytosol] + 0.295792 L-Arginine [cytosol] + 0.241055 L-Asparagine [cytosol] + 0.241055 L-Aspartate [cytosol] + 70.2948 ATP [cytosol] + 2e-06 Biotin [cytosol] + 0.00520514 Calcium [cytosol] + 0.00520514 Chloride [cytosol] + 0.0005762 Coenzyme A [cytosol] + 2.51582e-05 Co2+ [cytosol] + 0.133508 CTP [cytosol] + 0.000708766 Copper [cytosol] + 0.0915798 L-Cysteine [cytosol] + 0.0261125 DATP [cytosol] + 0.0270698 DCTP [cytosol] + 0.0270698 DGTP [cytosol] + 0.0261125 DTTP [cytosol] + 0.000223333 Flavin adenine dinucleotide oxidized [cytosol] + 0.00671463 Fe2+ [cytosol] + 0.00780771 Fe3+ [cytosol] + 0.26316 L-Glutamine [cytosol] + 0.26316 L-Glutamate [cytosol] + 0.612638 Glycine [cytosol] + 0.215096 GTP [cytosol] + 64.9464 H2O [cytosol] + 0.0947378 L-Histidine [cytosol] + 0.290529 L-Isoleucine [cytosol] + 0.195193 Potassium [cytosol] + 0.0194562 KDO(2)-lipid IV(A) [extracellular space] + 0.450531 L-Leucine [cytosol] + 0.343161 L-Lysine [cytosol] + 0.153686 L-Methionine [cytosol] + 0.00867523 Magnesium [cytosol] + 0.000223333 5,10-Methylenetetrahydrofolate [cytosol] + 0.000691416 Manganese [cytosol] + 6.94018e-06 Molybdate [cytosol] + 0.0138944 Two disacharide linked murein units, pentapeptide crosslinked tetrapeptide (A2pm->D-ala) (middle of chain) [periplasm] + 0.00183133 Nicotinamide adenine dinucleotide [cytosol] + 0.000446667 Nicotinamide adenine dinucleotide phosphate [cytosol] + 0.0130128 Ammonium [cytosol] + 0.000322719 Nickel [cytosol] + 0.063814 Phosphatidylethanolamine (dihexadecanoyl, n-C16:0) [periplasm] + 0.075214 Phosphatidylethanolamine (dihexadec-9enoyl, n-C16:1) [periplasm] + 0.185265 L-Phenylalanine [cytosol] + 0.000223333 Protoheme [cytosol] + 0.221055 L-Proline [cytosol] + 0.000223333 Pyridoxal 5'-phosphate [cytosol] + 0.000223333 Riboflavin [cytosol] + 0.215792 L-Serine [cytosol] + 0.000223333 Siroheme [cytosol] + 0.00433761 Sulfate [cytosol] + 9.8e-05 Succinyl-CoA [cytosol] + 0.000223333 5,6,7,8-Tetrahydrofolate [cytosol] + 0.000223333 Thiamine diphosphate [cytosol] + 0.253687 L-Threonine [cytosol] + 0.0568427 L-Tryptophan [cytosol] + 0.137896 L-Tyrosine [cytosol] + 5.53526e-05 Undecaprenyl diphosphate [cytosol] + 0.144104 UTP [cytosol] + 0.423162 L-Valine [cytosol] + 0.000340937 Zinc [cytosol] => 70.12 ADP [cytosol] + 70.12 H+ [cytosol] + 70.1161 Phosphate [cytosol] + 0.773903 Diphosphate [cytosol]